Pathway: glycerol degradation via glycerol kinase pathway
Organism: Cereibacter sphaeroides (strain ATCC 17029 / ATH 2.4.9) (Rhodobacter sphaeroides)

Class: Polyol metabolism

Sub-pathway: sn-glycerol 3-phosphate from glycerol
Step 1 of 1: Glycerol kinase, gene glpK (Rsph17029_1320), UniProt A3PJB4, EC 2.7.1.30
  glycerol + ATP = sn-glycerol 3-phosphate + ADP + H(+) [RHEA:21644]
  Regulation: Inhibited by fructose 1,6-bisphosphate (FBP).
  Function: Key enzyme in the regulation of glycerol uptake and metabolism. Catalyzes the phosphorylation of glycerol to yield sn-glycerol 3-phosphate.
  Evidence for the pathway: by sequence model
